Equation: L-threonyl-[tau protein] + ATP = O-phospho-L-threonyl-[tau protein] + ADP + H(+)
Left side:
- L-threonyl-[tau protein]: GENERIC:13703; reactive part L-threonine residue (CHEBI:30013)
- ATP [ATP(4−)]: CHEBI:30616; formula C10H12N5O13P3, charge -4; SMILES Nc1ncnc2c1ncn2[C@@H]1O[C@H](COP(=O)([O-])OP(=O)([O-])OP(=O)([O-])[O-])[C@@H](O)[C@H]1O
Right side:
- O-phospho-L-threonyl-[tau protein]: GENERIC:13704; reactive part O-phospho-L-threonine residue (CHEBI:61977)
- ADP [ADP(3−)]: CHEBI:456216; formula C10H12N5O10P2, charge -3; SMILES Nc1ncnc2c1ncn2[C@@H]1O[C@H](COP(=O)([O-])OP(=O)([O-])[O-])[C@@H](O)[C@H]1O
- H(+) [hydron]: CHEBI:15378; formula H, charge 1; SMILES [H+]
Reaction SMILES (left to right): *N[C@H](C(*)=O)[C@@H](C)O.NC1=NC=NC2=C1N=CN2[C@@H]1O[C@H](COP(=O)([O-])OP(=O)([O-])OP(=O)([O-])[O-])[C@@H](O)[C@H]1O>>*N[C@H](C(*)=O)[C@@H](C)OP(=O)([O-])[O-].NC1=NC=NC2=C1N=CN2[C@@H]1O[C@H](COP(=O)([O-])OP(=O)([O-])[O-])[C@@H](O)[C@H]1O.[H+]
Status: approved, chemically balanced.
Specific form of: L-threonyl-[protein] + ATP = O-phospho-L-threonyl-[protein] + ADP + H(+) (RHEA:46608)

Enzymes curated in Swiss-Prot (43 proteins, 15 organisms):
- Dictyostelium discoideum (Social amoeba): gskA (P51136; experimental; PMID:11162580, PMID:9169052, PMID:9784196); glkA (Q55C57)
- Homo sapiens (Human): CSNK1D (P48730; physiological direction left-to-right; experimental; PMID:14761950, PMID:16618118, PMID:17562708); GSK3A (P49840); GSK3B (P49841; experimental; PMID:14690523); PRKAA1 (Q13131; by similarity); PHKG1 (Q16816); MARK2 (Q7KZI7); BRSK2 (Q8IWQ3); BRSK1 (Q8TDC3; experimental; PMID:21985311); MARK1 (Q9P0L2)
- Mus musculus (Mouse): Phkg1 (P07934); Mark2 (Q05512); Gsk3a (Q2NL51); Prkaa1 (Q5EG47; by similarity); Brsk1 (Q5RJI5); Brsk2 (Q69Z98; experimental; PMID:22669945); Mark1 (Q8VHJ5); Csnk1d (Q9DC28; physiological direction left-to-right; by similarity); Gsk3b (Q9WV60; by similarity)
- Trypanosoma brucei brucei (strain 927/4 GUTat10.1): GSK3 (Q388M1; experimental; PMID:18644955)
- Bos taurus (Bovine): CSNK1D (P35508; physiological direction left-to-right; by similarity)
- Caenorhabditis briggsae: gsk-3 (A8X5H5; by similarity)
- Caenorhabditis elegans: gsk-3 (Q9U2Q9; by similarity)
- Drosophila melanogaster (Fruit fly): gskt (P83101)
- Oryctolagus cuniculus (Rabbit): PHKG1 (P00518); CSNK1D (P81123; physiological direction left-to-right; by similarity)
- Pongo abelii (Sumatran orangutan) (Pongo pygmaeus abelii): CSNK1D (Q5RC72; physiological direction left-to-right; by similarity); PRKAA1 (Q5RDH5; by similarity)
- Rattus norvegicus (Rat): Brsk1 (B2DD29); Brsk2 (D3ZML2); Mark1 (O08678); Mark2 (O08679); Phkg1 (P13286); Gsk3a (P18265); Gsk3b (P18266; by similarity); Prkaa1 (P54645; curator inference; PMID:21204788); Csnk1d (Q06486; physiological direction left-to-right; by similarity)
- Spermophilus citellus (European ground squirrel) (Citellus citellus): GSK3B (Q5YJC2; by similarity)
- Sus scrofa (Pig): PRKAA1 (Q09136; by similarity)
- Xenopus laevis (African clawed frog): csnk1d (Q5BP74; physiological direction left-to-right; by similarity); gsk3b (Q91757)
- Xenopus tropicalis (Western clawed frog) (Silurana tropicalis): csnk1d (Q6P647; physiological direction left-to-right; by similarity)

Literature: PMID:9565682, PMID:2467901, PMID:21985311, PMID:21204788, PMID:11053853, PMID:11181841

Enzyme classification: EC 2.7.11.26, [tau protein] kinase
Gene Ontology function: GO:0050321 tau-protein kinase activity
Cross-references: KEGG R03744; MetaCyc TAU-PROTEIN-KINASE-RXN
Rhea entry RHEA:53904.
